CLIC1: innate immunity interactions
Curated in InnateDB. Organism: Homo sapiens.

- IL7R interacts with CLIC1 (physical association). anti bait coimmunoprecipitation, CD4-positive helper T cell, PMID 20167604
- ISG15 interacts with CLIC1 (physical association). affinity chromatography technology, PMID 16009940; unspecified method, epithelial cell, cervical cancer cell line, PMID 16009940